MNXR192167: 3alpha,7alpha-Dihydroxy-5beta-cholestan-26-al:NAD+ oxidoreductase

Reaction: NADH + (25R)-3alpha,7alpha-dihydroxy-5beta-cholestan-26-oate + 2 H(+) = (25R)-3alpha,7alpha-dihydroxy-5beta-cholestan-26-al + NAD(+) + H2O
Mass and charge balanced.
EC numbers: 1.2.1.3 (aldehyde dehydrogenase (NAD(+))); 1.2.1.40 (Deleted entry)

The same reaction in each source database:
- ModelSEED rxn03106 (3alpha,7alpha-Dihydroxy-5beta-cholestan-26-al:NAD+ oxidoreductase; R04506): H2O + NAD + 3alpha,7alpha-Dihydroxy-5beta-cholestan-26-al = NADH + 2 H+ + 3alpha,7alpha-Dihydroxy-5beta-cholestanate
- ModelSEED rxn25882 (RXN-9844.c): H2O + NAD + (25R)-3alpha,7alpha-dihydroxy-5beta-cholestan-26-al = NADH + 2 H+ + 3alpha,7alpha-Dihydroxy-5beta-cholestanate
- ModelSEED rxn33557 (3alpha,7alpha-Dihydroxy-5beta-cholestan-26-al:NAD+ oxidoreductase; rxn811_g): H2O + NAD + 3alpha,7alpha-Dihydroxy-5beta-cholestan-26-al = NADH + 2 H+ + 3alpha,7alpha-Dihydroxy-5beta-cholestanate
- VMH r0688: Water + Nicotinamide adenine dinucleotide + 3alpha,7alpha-dihydroxy-5beta-cholestan-26-al => 2 h + Nicotinamide adenine dinucleotide - reduced + 3alpha,7alpha-Dihydroxy-5beta-cholestanate
